Pathway figure: Neuroinflammatory response after intestinal surgery
Paper: Neuro-inflammatory response dynamics following intestinal surgery: a mini-review. Xinhua Mu, et al. Front Med (Lausanne). 2025;12(NA). PMC12510916, F1
Automatic matches of the figure's words to Homo sapiens gene names (unchecked): STAT3, VCAM1, ICAM1

Caption: Mechanisms of neuroinflammatory response after intestinal surgery. DAMps, damage-associated molecular patterns; PRRs, pattern recognition receptors; TLR(s), Toll-like receptor(s); NF-κB, nuclear factor-κB (kappa-light-chain-enhancer of activated B cells); JAK, Janus kinase; STAT3, signal transducer and activator of transcription 3; JAK/STAT3 pathway, Janus kinase/signal transducer and activator of transcription 3 pathway; IL-1β, interleukin-6; TNF-α, tumor necrosis factor-alpha; ICAM-1, intercellular adhesion molecule 1; VCAM-1, vascular cell adhesion molecule 1; BBB, blood-brain barrier; CNS, central nervous system; GI, gastrointestinal
